T-box(Ser) regulon
Lactobacillus helveticus DPC 4571, RegPrecise 3

Biological process: Amino acid metabolism
Effector: Ser-tRNA
Regulator family: RF00230
Regulog: T-box(Ser) - Lactobacillaceae
Regulator type: RNA regulatory element
Size: 1 genes in 1 operons
Method: comparative genomics reconstruction; positions are relative to the first gene's start codon

Regulated operons:
- serS. Element: CAGAATGGCTTAAAA... at -261 (score 69.2). Genes: serS (lhv_1734): Seryl-tRNA synthetase (EC 6.1.1.11).
